Pathway figure: Proposed mechanisms of endothelial dysregulation via Plasmodium falciparum cytoadherence
Paper: Testing the effect of PAR1 inhibitors on Plasmodium falciparum-induced loss of endothelial cell barrier function. Janet Storm, et al. Wellcome Open Res. 2020;5:34. PMC7364184, F1

Caption: Under normal circumstances, the presence of endothelial protein C receptor (EPCR)-activated protein C (aPC) on the endothelial surface is able to modulate the protease-activated receptor 1 (PAR1) response (by cleavage of R46) to thrombin along a cytoprotective pathway. In the presence of IE, the binding site for aPC can be occupied by P. falciparum erythrocyte membrane protein 1 (PfEMP1) or EPCR expression can be reduced, both limiting the availability of EPCR-aPC and resulting in cytopathic responses due to unmodified thrombin cleavage (R41) of PAR1. P. falciparum-infected erythrocytes (IE) are also able to release soluble factors that can influence endothelial integrity directly.
